Published model iRS605_fixed: Exchange/demand reaction
Organism: an organism that the file does not name
51 reactions.
The model file names no subsystems; reactions are grouped by the subsystem or pathway that their identifiers have in BiGG, VMH, KEGG or MetaCyc, so a group may be only a fragment of its pathway.

Boundary reactions, extracellular space, leaves the system: 4-Aminobutanoate; L-Cysteate; Acetaldehyde; N-Acetyl-D-glucosamine; Adenosine; D-Alanyl-D-alanine; Cob(I)alamin; Cys-Gly; Choline; Cytidine; Deoxycytidine; Deoxyuridine; D-Fructose; Fumarate; D-Galactose; D-Glucarate; Glycine; Glycine betaine; Glycerol; sn-Glycerol 3-phosphate; Oxidized glutathione; Reduced glutathione; Guanine; Hydrogen peroxide; hexanesulfonate; Hypoxanthine; MOPS; Methanesulfonate; Ni2+; NMN; Orotate; Putrescine; Riboflavin; Succinate; Sucrose; Taurine; Thymidine; Urea; Zinc.

Boundary reactions, extracellular space, both ways: Chloride; CO2; Fe2+; H+; H2O; K+; Sodium; Ammonium; Phosphate; Sulfate.

Boundary reactions, extracellular space, enters the system: O2; Spermidine.